Organism: Pseudomonas aeruginosa PAO1
Source: Abasy Atlas

Activated targets (3):
- PA5083, hypothetical protein: strong evidence
- PA5082, ABC transporter: strong evidence
- dadA2 (PA5084), oxidoreductase: strong evidence

Regulon: PA5085 regulon
Regulator gene: transcriptional regulator
